Organism: Pseudoalteromonas translucida (strain TAC 125)

Member: 2-dehydro-3-deoxyphosphooctonate aldolase, gene kdsA (PSHAa1063), UniProt Q3IK90, EC 2.5.1.55
  D-arabinose 5-phosphate + phosphoenolpyruvate + H2O = 3-deoxy-alpha-D-manno-2-octulosonate-8-phosphate + phosphate [RHEA:14053]
  Location: Cytoplasm
  Evidence for the pathway: by sequence model
Member: 3-deoxy-manno-octulosonate cytidylyltransferase, gene kdsB (PSHAa1658), UniProt Q3IGX8, EC 2.7.7.38
  3-deoxy-alpha-D-manno-oct-2-ulosonate + CTP = CMP-3-deoxy-beta-D-manno-octulosonate + diphosphate [RHEA:23448]
  Location: Cytoplasm
  Evidence for the pathway: by sequence model

Pathway: lipopolysaccharide biosynthesis (bacterial outer membrane biogenesis) in Pseudoalteromonas translucida (strain TAC 125).
